Ligand: medetomidine
Type: synthetic organic

Targets:
α2A-adrenoceptor [ADRA2A] (agonist; pKi 7.5; human; PMID 36101495)
α2A-adrenoceptor [ADRA2A] (agonist; pIC50 9.4; human; PMID 36101495)
α2B-adrenoceptor [ADRA2B] (agonist; pKi 7.4; human; PMID 36101495)
α2B-adrenoceptor [ADRA2B] (agonist; pIC50 10.6; human; PMID 36101495)
α2C-adrenoceptor [ADRA2C] (agonist; pKi 7.5; human; PMID 36101495)
α2C-adrenoceptor [ADRA2C] (agonist; pIC50 9.3; human; PMID 36101495)